PLOD1 (Homo sapiens): relations recorded in Recon X
The pairs below are inferred automatically from reactions and complexes. Any citations are for those, not for the pair itself.

PLOD1 catalyses a step that follows the step catalysed by ABCD1 [PMID 14598172]; BCAT1 [PMID 6933702, 9165094]; FASN [PMID 4424886, 4441366, 5099217, 8329439, 10585886, 14598172 and 2 more]; GOT1 [PMID 2225456, 3346220, 6930651, 7113743, 15189131]; GPT [PMID 9866202, 11863375, 16489927]; GPT2 [PMID 9866202, 11863375, 16489927]; IDH1 [PMID 319948, 894284, 3003502, 4436326, 5114531, 10521434]; IDH2 [PMID 319948, 894284, 3003502, 4436326, 5114531]; KYAT1 [PMID 8908429, 10559215, 10756023]; PSAT1 [PMID 12633500]; SLC13A3 [PMID 10099705, 10794676]; SLC25A11 [PMID 14598172]; SLC25A21 [PMID 11083877]; SLC7A9 [PMID 12739169].
PLOD1 catalyses a step that precedes the step catalysed by FASN [PMID 4424886, 4441366, 5099217, 8329439, 10585886, 14598172 and 2 more]; SLC13A2 [PMID 8946005, 8967342]; SLC25A10 [PMID 14598172]; UROD [PMID 4424886, 4441366, 5099217, 8329439, 10585886, 14598172].
PLOD1 controls consumption of 2-oxoglutarate(2-); procollagen L-lysine.
PLOD1 controls production of erythro-5-hydroxy-L-lysinium(1+); succinate(2-).